Data on one enzyme class from the literature (BRENDA)

Substrates and products:
- (salicyl)adenylate + holo-[non-ribosomal peptide synthase PchE] -> AMP + salicyl-[non-ribosomal peptide synthase PchE]; Pseudomonas aeruginosa [Quadri 1999]
- ATP + salicylate + holo-[non-ribosomal peptide synthase PchE] -> AMP + diphosphate + salicyl-[non-ribosomal peptide synthase PchE]; Pseudomonas aeruginosa [Quadri 1999]
- ATP + salicylate -> diphosphate + (salicyl)adenylate; Pseudomonas aeruginosa [Quadri 1999]

Function:
- physiological function (enzyme is involved in biogenesis of the nonribosomal peptide siderophore pyochelin); Pseudomonas aeruginosa [Quadri 1999]
- physiological function (enzyme is part of the pseudomonine non-ribosomal peptide synthetase complex); Pseudomonas entomophila [Sattely 2008]

Cloning:
- expression in Escherichia coli; Pseudomonas aeruginosa, Pseudomonas entomophila [Quadri 1999, Sattely 2008]

Purification:
- recombinant protein; Pseudomonas aeruginosa [Quadri 1999]

Enzyme: EC 6.2.1.61: salicylate-[aryl-carrier protein] ligase.
MetaCyc pathways: mycobactin biosynthesis; pseudomonine biosynthesis; pyochelin biosynthesis; salicylate degradation IV; yersiniabactin biosynthesis
Protein:
- pchD (Q9RFM9); Pseudomonas aeruginosa [Quadri 1999]
- pmsE (Q1IAK8); Pseudomonas entomophila, Pseudomonas entomophila L48 [Sattely 2008]
Names used:
- (2,3-dihydroxybenzoyl)adenylate synthase; Pseudomonas aeruginosa [Quadri 1999]
- pchD; Pseudomonas aeruginosa [Quadri 1999]
- pmsE; Pseudomonas entomophila [Sattely 2008]
- salicyl-AMP ligase; Pseudomonas aeruginosa [Quadri 1999]

References:
[Quadri 1999] Quadri, L.; Keating, T.; Patel, H.; Walsh, C. Assembly of the Pseudomonas aeruginosa nonribosomal peptide siderophore pyochelin In vitro reconstitution of aryl-4,2-bisthiazoline synthetase activity from PchD, PchE, and PchF (1999), Biochemistry, 38, 14941-14954 .
[Sattely 2008] Sattely, E.; Walsh, C. A latent oxazoline electrophile for N-O-C bond formation in pseudomonine biosynthesis (2008), J. Am. Chem. Soc., 130, 12282-12284 .